Pathway figure: Lymphatic vessel functions during tumor progression
Paper: Tumor-Associated Lymphatic Vessel Features and Immunomodulatory Functions. Laure Garnier, et al. Front Immunol. 2019;10:720. PMC6465591, Figure 1
Text mining of the figure suggests these Homo sapiens genes: VEGFC, CCL21, CXCL12, CXCR4, CCR7, VCAM1, CD4

Caption: Lymphatic vessel functions during tumor progression. (Left) Tumor-associated lymphatics facilitate tumor cell spreading. Soluble factors produced in the tumor microenvironment (TME) induce LEC remodeling and interstitial flow increase (1), resulting in enhanced tumor cell migration into lymphatic vessels (LVs) (2). (Right) Tumor-associated lymphatics regulate anti-tumor immunity. Tumor associated (TA-) LECs actively promote DC migration toward draining lymph nodes (LNs) (3). DCs further present tumor-antigens to naïve T cells, leading to initiation of adaptive anti-tumor immunity. In tumor-draining LNs, VEGF-C exposed LEC cross-present tumor-antigens (Ags) and induce the deletion of anti-tumor CD8+ T cells (4). Intratumorally, naïve and activated T cells are weakly restimulated by local DCs, due to the immunosuppressive TME. The TME favors in particular the infiltration of Treg and naïve T cells through a CCL21-dependent pathway. TA-LECs also express high levels of PD-L1 in response to IFN-γ produced by effector T cells (5). Upon anti-PD-1 immunotherapy, TA-LEC mediated immunosuppression might be abrogated, contributing to enhanced T cell activation and tumor cell elimination (6). Drawing designed by Rémi Jeandenand.
